Caption: Loss of function of PTEN leads to activation of the mTOR pathway mainly via the PI3K/Akt pathway and secondarily via the MEK pathway. Inhibition of mTOR using MK-8669 leads to a feedback loop activation of Akt (1) Our findings suggest that inhibition of Akt using MK-2206 is not effective for inhibition of mTOR because of MEK pathway activation (2). Dual inhibition of both with MK-8669 and MK-2206 leads to effective inhibition of Akt/mTOR signaling.
Paper: The promise of dual targeting Akt/mTOR signaling in lethal prostate cancer. Nicolas Floc'h, et al. Oncotarget. 2012 Dec;3(12):1483-1484. PMC3681479, F1
Pathway figure: Promise of dual targeting Akt/mTOR signaling in lethal prostate cancer
